Pathway figure: ASCL1, NKX2-1, and PROX1 co-regulate subtype-specific genes in small-cell lung cancer
Paper: ASCL1, NKX2-1, and PROX1 co-regulate subtype-specific genes in small-cell lung cancer. Karine Pozo, et al. iScience. 2021 Sep 24;24(9):102953. PMC8384902, F5
Automatic matches of the figure's words to Homo sapiens gene names (unchecked): PROX1, ASCL1, NKX2-1, DBH, DDC, INSM1, TGFB2, SNCAIP, TF, ELF3, HES1, RBPJ, JAG2, YBX1, DLL1, DLL3, DLL4, LFNG, BTBD3, PLXNA2, GPRC5B, TCF4, DLX5, FOXA2, UGCG, YWHAZ, ID2, BTG2, SMG9, CBFA2T2, B3GNT5, MFSD2A, ZIC5, RAD1, ROCK1, SYT4, SDK2, CCNA2, SET, CCNB1, TFDP1, CCNB2, VRK1, CDK1, CDC20, PTTG1, CENPE, NDC80, HMMR, DBF4, PPP1CC, KIF18A

Caption: Transcriptional targets of ASCL1, NKX2.1 and PROX1(A) The workflow used to identify transcriptional targets of the three TFs using ChIP-seq, HiChIP, and RNA-seq.(B) Venn showing the extensive overlap in TF-associated genes identified from the ChIP-seq and HiChIP analysis.(C) Venn showing the subset of ASCL1 ChIP-seq associated genes (from B) that are differentially expressed (DEG) in NCI-H2107 cells with siASCL1 knock-down followed by RNA-seq.(D) Venn from (B) but with the DEG from NCI-H2107 cells with siASCL1; siNKX2-1; siPROX1 knock-down followed by RNA-seq. Data is shown for TF activated genes only.(E) GO pathway analysis of genes activated by the 3 TFs show an enrichment for terms associated with NOTCH signaling for ASCL1, and cell-cycle-related genes for NKX2-1. Genes in bold are also DEG with ASCL1 KD only; asterisked genes were bound by ASCL1 and NKX2-1 only; genes in green are those that were reproduced with knockdown of the three TFs in NCI-H889.See also and for the full lists of direct targets of ASCL1 and all 3TFs, and the pathway analysis.
